RFXAP (regulatory factor X associated protein)
Homo sapiens, TRRUST v2

Content: regulatory links found by sentence-based text mining and checked by hand

Targets, direction not stated (15):
- HLA-DOA (major histocompatibility complex, class II, DO alpha): PMID 11258423
- HLA-DOB (major histocompatibility complex, class II, DO beta): PMID 11258423
- HLA-DQB2 (major histocompatibility complex, class II, DQ beta 2): PMID 11258423
- HLA-DRA (major histocompatibility complex, class II, DR alpha): PMID 11258423
- HLA-DRB4 (major histocompatibility complex, class II, DR beta 4): PMID 11258423
- HLA-DQA2 (major histocompatibility complex, class II, DQ alpha 2): PMID 11258423
- HLA-DQA1 (major histocompatibility complex, class II, DQ alpha 1): PMID 11258423
- HLA-DRB3 (major histocompatibility complex, class II, DR beta 3): PMID 11258423
- HLA-DPB1 (major histocompatibility complex, class II, DP beta 1): PMID 11258423
- HLA-DQB1 (major histocompatibility complex, class II, DQ beta 1): PMID 11258423, 18723135
- HLA-DMB (major histocompatibility complex, class II, DM beta): PMID 11258423
- HLA-DRB5 (major histocompatibility complex, class II, DR beta 5): PMID 11258423
- HLA-DRB1 (major histocompatibility complex, class II, DR beta 1): PMID 11258423, 18723135
- HLA-DMA (major histocompatibility complex, class II, DM alpha): PMID 11258423
- HLA-DPA1 (major histocompatibility complex, class II, DP alpha 1): PMID 11258423
